Reaction: NAD+ + 2 Fe2+ <-> NADH + H+ + 2 Fe3+ (SABIO-RK)

Beta vulgaris: ferric-chelate reductase (NADH) (EC 1.16.1.7). Source: The pH Requirement for in Vivo Activity of the Iron-Deficiency-Induced Turbo Ferric Chelate Reductase (A Comparison of the Iron-Deficiency-Induced Iron Reductase Activities of Intact Plants and Isolated Plasma Membrane Fractions in Sugar Beet) (PMID 12226175).
  - Fe3+ + H+ + NADH => NAD+ + Fe2+; rate law Michaelis-Menten; pH 6.5; concentration(Fe3+) 0 to 0.002 M, Vmax 1.833e-10 ± 1.667e-11 mol s^-1 g^-1, Km(Fe3+) 0.000236 ± 6e-06 M
  - H+ + NADH + Fe3+ => NAD+ + Fe2+; rate law Michaelis-Menten; pH 6.5; concentration(Fe3+) 0 to 0.002 M, Vmax 4.333e-10 ± 3.333e-11 mol s^-1 g^-1, Km(Fe3+) 0.000244 ± 2.3e-05 M
  - H+ + Fe3+ + NADH => NAD+ + Fe2+; rate law Michaelis-Menten; pH 6.5; Vmax 4e-11 mol s^-1 g^-1, Km(Fe3+) 1e-06 M, concentration(Fe3+) 0 to 0.002 M
  - H+ + Fe3+ + NADH => NAD+ + Fe2+; rate law Michaelis-Menten; pH 6; concentration(Fe3+) 0 to 0.002 M, Vmax 1.833e-10 ± 1.667e-11 mol s^-1 g^-1, Km(Fe3+) 0.000229 ± 4e-06 M
  - Fe3+ + H+ + NADH => Fe2+ + NAD+; rate law Michaelis-Menten; pH 6; Vmax 3.267e-09 ± 1.667e-10 mol s^-1 g^-1, Km(Fe3+) 0.000514 ± 1.8e-05 M, concentration(Fe3+) 0 to 0.002 M
  - Fe3+ + NADH + H+ => Fe2+ + NAD+; rate law Michaelis-Menten; pH 6; concentration(Fe3+) 0 to 0.002 M, Km(Fe3+) 2.2e-06 M, Vmax 3.1e-10 mol s^-1 g^-1
  - Fe3+ + H+ + NADH => NAD+ + Fe2+; rate law Michaelis-Menten; pH 7; concentration(unknown compound) 0.003 to 0.005 mg/ml, concentration(NADH) 0.0005 M, Km(Fe3+) 0.00022 ± 2.5e-05 M, concentration(Fe3+) 0.0005 M, Vmax 3.983e-06 ± 5e-07 mol s^-1 g^-1
  - H+ + NADH + Fe3+ => NAD+ + Fe2+; rate law Michaelis-Menten; pH 7; concentration(Fe3+) 0.0005 M, Km(NADH) 0.000108 ± 6e-06 M, Vmax 3.65e-06 ± 1.667e-07 mol s^-1 g^-1, concentration(NADH) 0.0005 M, concentration(unknown compound) 0.003 to 0.005 mg/ml
  - NADH + Fe3+ + H+ => Fe2+ + NAD+; rate law Michaelis-Menten; pH 7; Vmax 8.25e-06 ± 9.667e-07 mol s^-1 g^-1, Km(Fe3+) 0.0002 ± 3e-05 M, concentration(Fe3+) 0.0005 M, concentration(NADH) 0.0005 M, concentration(unknown compound) 0.003 to 0.005 mg/ml
  - H+ + NADH + Fe3+ => Fe2+ + NAD+; rate law Michaelis-Menten; pH 7; Km(NADH) 0.000125 ± 1.7e-05 M, Vmax 7.433e-06 ± 2.833e-07 mol s^-1 g^-1, concentration(unknown compound) 0.003 to 0.005 mg/ml, concentration(Fe3+) 0.0005 M, concentration(NADH) 0.0005 M
  - H+ + NADH + Fe3+ => Fe2+ + NAD+; rate law Michaelis-Menten; pH 7; Vmax 3.5e-08 mol s^-1 g^-1, concentration(Fe3+) 0.0005 M, Km(Fe3+) 9e-07 M, concentration(NADH) 0.0005 M, concentration(unknown compound) 0.003 to 0.005 mg/ml
  - NADH + Fe3+ + H+ => Fe2+ + NAD+; rate law Michaelis-Menten; pH 7; Km(NADH) 1.2e-06 M, concentration(Fe3+) 0.0005 M, concentration(NADH) 0.0005 M, concentration(unknown compound) 0.003 to 0.005 mg/ml, Vmax 3.333e-08 mol s^-1 g^-1
Escherichia coli: nitric oxide dioxygenase (EC 1.14.12.17), hmp (P24232). Source: The flavohaemoglobin (HMP) of Escherichia coli generates superoxide in vitro and causes oxidative stress in vivo (PMID 8612736).
  - H+ + Fe3+ + NADH => NAD+ + Fe2+; rate law Michaelis-Menten; pH 7; Km(Fe3+) 6.92e-05 ± 9.8e-06 M, concentration(NADH) 0.0002 M, Vmax 0.09 ± 0.004 mol/s, concentration(Fe3+) 0 to 0.0002 M, concentration(unknown compound) 6e-07 M
  - H+ + Fe3+ + NADH => NAD+ + Fe2+; rate law Michaelis-Menten; pH 7; concentration(unknown compound) 6e-07 M, concentration(Fe3+) 0 to 0.0002 M, Vmax 0.027 ± 0.004 mol/s, concentration(NADH) 0.0002 M, Km(Fe3+) 6.59e-05 ± 3.68e-05 M
  - H+ + Fe3+ + NADH => NAD+ + Fe2+; rate law Michaelis-Menten; pH 7; Vmax 0.02 ± 0.004 mol/s, concentration(NADH) 0.0002 M, concentration(unknown compound) 6e-07 M, concentration(Fe3+) 0 to 0.0002 M, Km(Fe3+) 6.2e-06 ± 8e-07 M
Paracoccus denitrificans: ferric-chelate reductase (NADH) (EC 1.16.1.7), ferA (P84468). Source: Isolation and biochemical characterization of two soluble iron(III) reductases from Paracoccus denitrificans (PMID 14728682).
  - H+ + Fe3+ + NADH => NAD+ + Fe2+; cofactor Riboflavin-5-phosphate; rate law Sequential Bi Bi; pH 7.4, 30 °C; concentration(Riboflavin-5-phosphate) 5e-05 M, concentration(NADH) 5e-07 to 1e-05 M, concentration(unknown compound) 0.0002 mg/ml, kcat 14 ± 1 s^-1, Km(Fe3+) 5.5e-06 ± 7e-07 M, concentration(Fe3+) 8e-06 to 6.7e-05 M
  - NADH + Fe3+ + H+ => NAD+ + Fe2+; cofactor Riboflavin-5-phosphate; rate law Sequential Bi Bi; pH 7.4, 30 °C; concentration(Riboflavin-5-phosphate) 5e-05 M, Km(NADH) 1.7e-05 ± 2e-06 M, concentration(unknown compound) 0.0002 mg/ml, kcat 14 ± 1 s^-1
Paracoccus denitrificans: ferric-chelate reductase (NADH) (EC 1.16.1.7), ferB (P84469). Source: Isolation and biochemical characterization of two soluble iron(III) reductases from Paracoccus denitrificans (PMID 14728682).
  - H+ + NADH + Fe3+ => NAD+ + Fe2+; rate law Ping Pong; pH 7.4, 30 °C; concentration(NADH) 0.00015 M, Km(Fe3+) 0.0004 ± 0.0002 M, kcat 0.91 ± 0.02 s^-1, concentration(unknown compound) 0.003 mg/ml
  - H+ + NADH + Fe3+ => NAD+ + Fe2+; rate law Ping Pong; pH 7.4, 30 °C; concentration(unknown compound) 0.003 mg/ml, kcat 0.16 ± 0.03 s^-1, Km(Fe3+) 0.0016 ± 0.0008 M, concentration(NADH) 0.00015 M
  - NADH + H+ + Fe3+ => NAD+ + Fe2+; rate law Ping Pong; pH 7.4, 30 °C; concentration(NADH) 0.00015 M, Km(Fe3+) 0.0004 ± 0.0002 M, kcat 0.08 ± 0.01 s^-1, concentration(unknown compound) 0.003 mg/ml
  - NADH + Fe3+ + H+ => NAD+ + Fe2+; rate law Ping Pong; pH 7.4, 30 °C; concentration(unknown compound) 0.003 mg/ml, kcat 0.15 ± 0.03 s^-1, Km(Fe3+) 0.0004 ± 0.0002 M, concentration(NADH) 0.00015 M
  - H+ + Fe3+ + NADH => NAD+ + Fe2+; rate law Ping Pong; pH 7.4, 30 °C; concentration(Fe3+) 4e-05 to 0.0002 M, Km(NADH) 2.6e-06 ± 7e-07 M, kcat 3.1 ± 0.5 s^-1, concentration(unknown compound) 0.003 mg/ml, concentration(NADH) 3e-07 to 1e-05 M
  - Fe3+ + H+ + NADH => NAD+ + Fe2+; rate law Ping Pong; pH 7.4, 30 °C; Km(Fe3+) 0.0008 ± 0.0002 M, kcat 3.1 ± 0.5 s^-1, concentration(unknown compound) 0.003 mg/ml
Solanum lycopersicum: ferric-chelate reductase (NADH) (EC 1.16.1.7), FRO1 (Q6EMC0). Source: Fe-Chelate Reductase Activity of Plasma Membranes Isolated from Tomato (Lycopersicon esculentum Mill.) Roots : Comparison of Enzymes from Fe-Deficient and Fe-Sufficient Roots (PMID 16668432).
  - Fe3+ + NADH + H+ => Fe2+ + NAD+; tissue root; rate law Michaelis-Menten; pH 6, 30 °C; Vmax 4e-06 ± 2e-07 mol s^-1 g^-1, Km(NADH) 1.83e-05 ± 2.7e-06 M, concentration(Fe3+) 0.00025 M, concentration(unknown compound) 10 mg/ml, concentration(NADH) 0 to 0.00014 M
  - NADH + H+ + Fe3+ => NAD+ + Fe2+; tissue root; rate law Michaelis-Menten; pH 6, 30 °C; concentration(Fe3+) 0.00025 M, concentration(unknown compound) 10 mg/ml, Km(NADH) 2.26e-05 ± 2.3e-06 M, Vmax 1.183e-05 ± 2.667e-07 mol s^-1 g^-1, concentration(NADH) 0 to 0.00014 M
  - Fe3+ + H+ + NADH => NAD+ + Fe2+; tissue root; rate law Michaelis-Menten; pH 6, 30 °C; Km(Fe3+) 3.52e-05 ± 8.3e-06 M, concentration(NADH) 0.00016 M, concentration(Fe3+) 0 to 0.00025 M, concentration(unknown compound) 10 mg/ml, Vmax 1.043e-05 ± 1.217e-06 mol s^-1 g^-1
  - H+ + Fe3+ + NADH => Fe2+ + NAD+; tissue root; rate law Michaelis-Menten; pH 6, 30 °C; Km(Fe3+) 3.14e-05 ± 5.8e-06 M, concentration(NADH) 0.00016 M, concentration(unknown compound) 10 mg/ml, concentration(Fe3+) 0 to 0.00025 M, Vmax 5.517e-06 ± 6.167e-07 mol s^-1 g^-1
  - NADH + H+ + Fe3+ => NAD+ + Fe2+; tissue root; rate law Michaelis-Menten; pH 6, 30 °C; Km(NADH) 1.96e-05 M, concentration(Fe3+) 0.00025 M, Vmax 1.115e-05 mol s^-1 g^-1, concentration(NADH) 0 to 0.00014 M, concentration(unknown compound) 10 mg/ml
  - NADH + Fe3+ + H+ => Fe2+ + NAD+; tissue root; inhibited by Cibacron blue 3GA; rate law Competitive inhibition; pH 6, 30 °C; concentration(Fe3+) 0.00025 M, concentration(NADH) 0 to 0.00014 M, concentration(unknown compound) 10 mg/ml, Vmax 9.933e-06 to 1.042e-05 mol s^-1 g^-1, concentration(Cibacron blue 3GA) 1.2e-05 M, Km(NADH) 5.4e-05 M
  - Fe3+ + NADH + H+ => Fe2+ + NAD+; tissue root; inhibited by Cibacron blue 3GA; rate law Competitive inhibition; pH 6, 30 °C; concentration(Fe3+) 0.00025 M, concentration(Cibacron blue 3GA) 3.6e-05 M, Km(NADH) 0.0001 M, concentration(unknown compound) 10 mg/ml, Vmax 1.057e-05 mol s^-1 g^-1, concentration(NADH) 0 to 0.00014 M